D-ribose degradation: steps and enzymes across species

Class: Carbohydrate metabolism. Curated in 212 organisms.

Sub-pathway: D-ribose 5-phosphate from beta-D-ribopyranose
Step 1 of 2:
- D-ribose pyranase (EC 5.4.99.62), 202 proteins: beta-D-ribopyranose = beta-D-ribofuranose
- D-ribose pyranase 1 (EC 5.4.99.62), 2 proteins: beta-D-ribopyranose = beta-D-ribofuranose
- D-ribose pyranase 2 (EC 5.4.99.62), 2 proteins: beta-D-ribopyranose = beta-D-ribofuranose
Step 2 of 2:
- Ribokinase (EC 2.7.1.15), 14 proteins: D-ribose + ATP = D-ribose 5-phosphate + ADP + H(+)
- Bifunctional ribokinase/ribose-5-phosphate isomerase A (EC 2.7.1.15, 5.3.1.6), 1 protein: D-ribose + ATP = D-ribose 5-phosphate + ADP + H(+); aldehydo-D-ribose 5-phosphate = D-ribulose 5-phosphate
